MIBiG BGC0001829: α,β-epoxyketone

Organism: Streptomyces chromofuscus (NCBI taxon 42881)
Biosynthetic class: NRPS, Type I; PKS
Locus: LN999909.1
Annotation: completeness unknown, quality questionable.

Compounds
α,β-epoxyketone

Genes, in cluster order
tmcA (CUX96948.1; 70 aa, + strand): TmcA
tmcB (CUX96949.1; 222 aa, + strand): TmcB. predicted role: biosynthetic, additional; domain order Thioesterase
tmcC (CUX96950.1; 285 aa, + strand): TmcC
tmcD (CUX96951.1; 340 aa, + strand): TmcD. predicted role: biosynthetic, additional; domains fabH
tmcE (CUX96952.1; 76 aa, + strand): TmcE. predicted role: biosynthetic, additional; domain order PP-binding
tmcF (CUX96953.1; 557 aa, + strand): TmcF. predicted role: biosynthetic, additional; domains Acyl-CoA_dh_N, Acyl-CoA_dh_M, Acyl-CoA_dh_1
tmcG (CUX96954.1; 2167 aa, + strand): TmcG. predicted role: biosynthetic; domain order Condensation_LCL - AMP-binding - PCP - Condensation_LCL - AMP-binding - PCP
tmcH (CUX96955.1; 2051 aa, + strand): TmcH. predicted role: biosynthetic; domain order PKS_KS(Hybrid-KS) - PKS_AT - cMT - PCP
tmcI (CUX96956.1; 431 aa, + strand): TmcI. predicted role: biosynthetic, additional; domains p450
tmcJ (CUX96957.1; 658 aa, + strand): TmcJ. predicted role: biosynthetic; domain order AMP-binding - PCP
tmcK (CUX96958.1; 408 aa, + strand): TmcK. predicted role: biosynthetic, additional; domains p450
tmcL (CUX96959.1; 183 aa, + strand): TmcL
orf_1 (CUX96960.1; 280 aa, + strand): Orf+1

Assembly line
Modules named Unk have no recorded position, so they may be out of order or listed twice.
Module Unk01 on tmcG (NRPS type1): adenylation selecting serine [Structure-based inference; Homology]
Module Unk02 on tmcG (NRPS type1): adenylation selecting leucine, 4,5-dehydroleucine [Heterologous expression; Feeding study]

References: PMID 26999044